linoleate 10R-lipoxygenase
EC 1.13.11.62
Class: Oxidoreductases > Acting on single donors with incorporation of molecular oxygen (oxygenases) > With incorporation of two atoms of oxygen
Systematic name: linoleate:oxygen (10R)-oxidoreductase
Also called: 10R-DOX; (10R)-dioxygenase; 10R-dioxygenase

[Reaction]
linoleate + O2 = (8E,10R,12Z)-10-hydroperoxy-8,12-octadecadienoate

[Reactions in KEGG]
Linoleate + Oxygen <=> (8E,10R,12Z)-10-Hydroperoxy-8,12-octadecadienoate (R09811)

[Substrates]
linoleate; O2

[Products]
(8E,10R,12Z)-10-hydroperoxy-8,12-octadecadienoate

[Pathways]
Linoleic acid metabolism (map00591)

[Comment]
The enzyme is involved in biosynthesis of oxylipins, which affect sporulation, development, and pathogenicity of Aspergillus spp.

[Orthologs]
linoleate 10R-lipoxygenase (PPOC, K17862)

[History]
EC 1.13.11.62 created 2011

[References]
Garscha U and Oliw EH. Leucine/valine residues direct oxygenation of linoleic acid by (10R)- and (8R)-dioxygenases: expression and site-directed mutagenesis oF (10R)-dioxygenase with epoxyalcohol synthase activity. J Biol Chem 284:13755-65 (2009) PMID:19289462
Jerneren F et al. Reaction mechanism of 5,8-linoleate diol synthase, 10R-dioxygenase, and 8,11-hydroperoxide isomerase of Aspergillus clavatus. Biochim Biophys Acta 1801:503-7 (2010) PMID:20045744
